Automatic matches of the figure's words to Homo sapiens gene names (unchecked): TNF, RB1, SP3, IFNG, IL18, STAT3, PPARA, TIMP1, CD74, MAF, PSMB9, IFI35, ANGPTL4, SCAP, DHCR7, ELOVL6, ACSL1, MVD, SREBF2

Caption: Upstream regulators of up- and down-regulated orthologous genes were determined by Ingenuity Pathway Analysis. The experimentally observed gene expression tendencies are shown by the bottom line of nodes of the graphs (red increased, green decreased expression), while the networks above these genes displays the predicted regulatory networks might be responsible for the detected transcription effect. Orange color in the regulatory network indicates positive and blue color indicates negative regulatory effects. Marks on the graph edges shows the type of functional interactions (E: expression, LO: localization, A: activation, TR: translocation, T: transcription, RB: regulation of binding, PD: protein-DNA binding, P: phosphorylation) and the number of the supporting evidences in Ingenuity Knowledge Base.
Paper: Orthologous proteins of experimental de- and remyelination are differentially regulated in the CSF proteome of multiple sclerosis subtypes. Nellie A. Martin, et al. PLoS One. 2018;13(8):e0202530. PMC6095600, F3
Pathway figure: Orthologous proteins of experimental de- and remyelination are differentially regulated in the CSF proteome of multiple sclerosis subtypes
